MNXR114023: propan-2-ol:NAD+ oxidoreductase

Reaction: NADH (MNXM10) + H(+) (MNXM1) + acetone (MNXM398) = propan-2-ol (MNXM3085) + NAD(+) (MNXM8)
Mass and charge balanced.
Compounds:
- NADH (MNXM10; chebi:57945), C21H27N7O14P2, charge -2, SMILES NC(=O)C1=CN([C@@H]2O[C@H](COP(=O)([O-])OP(=O)([O-])OC[C@H]3O[C@@H](N4C=NC5=C4N=CN=C5N)[C@H](O)[C@@H]3O)[C@@H](O)[C@H]2O)C=CC1
- H(+) (MNXM1; mnx:PROTON), H, charge 1, SMILES [H+]
- acetone (MNXM398; chebi:15347), C3H6O, charge 0, SMILES CC(C)=O
- propan-2-ol (MNXM3085; chebi:17824), C3H8O, charge 0, SMILES CC(C)O
- NAD(+) (MNXM8; chebi:57540), C21H26N7O14P2, charge -1, SMILES NC(=O)C1=CC=C[N+]([C@@H]2O[C@H](COP(=O)([O-])OP(=O)([O-])OC[C@H]3O[C@@H](N4C=NC5=C4N=CN=C5N)[C@H](O)[C@@H]3O)[C@@H](O)[C@H]2O)=C1
EC numbers: 1.1.1.-; 1.1.1.1 (alcohol dehydrogenase); 1.1.1.184 (carbonyl reductase (NADPH)); 1.1.1.2 (alcohol dehydrogenase (NADP(+))); 1.1.1.M22

The same reaction in each source database:
- KEGG R10703 (propan-2-ol:NAD+ oxidoreductase): Propan-2-ol + NAD+ <=> Acetone + NADH + H+
- MetaCyc RXN-17571: propan-2-ol + NAD+ <=> acetone + NADH + H+
- Rhea 41984: propan-2-ol + NAD(+) = acetone + NADH + H(+)
- SABIO-RK 7922: NADH + H+ + Acetone = NAD+ + 2-Propanol
- ModelSEED rxn40442 (propan-2-ol:NAD+ oxidoreductase): NAD + 2-Propanol = NADH + H+ + Acetone
